cilium assembly enabled by garre1 Drer
Organism: Danio rerio
Type: Gene Ontology causal activity model

Activities:
1. activity of garre1 [mutant phenotype: PMID 37875118]
   is causally upstream of or within cilium assembly [mutant phenotype: PMID 37875118]

Gene products: garre1